Metabolic pathway changes associated with the accelerated conjugative transfer of ARGs mediated by the IncI2 pMCR-1 under the influence of IBA and DS
Intestinal flora metabolites indole-3-butyric acid and disodium succinate promote IncI2 mcr-1-carrying plasmid transfer. Jialiang Xu, et al. Front Cell Infect Microbiol. 2025;15(NA). PMC12170664, F7

The metabolic pathway changes associated with the accelerated conjugative transfer of ARGs mediated by the IncI2 pMCR-1 under the influence of IBA and DS. The schematic diagram was created with BioRender.com

Automatic matches of the figure's words to Homo sapiens gene names (unchecked): CHRNE, ACER3, XYLT2, SOS1, SOS2, REXO1L1P, ATP8A2, ATP5F1E
